Pathway figure: Heme biosynthetic pathway in erythroid cells and the role of ATP-binding cassette transporter B7 (ABCB7 gene): The first enzyme of heme synthesis is 5-aminolevulinate synthase (ALAS2), which is the rate-limiting enzyme
Paper: ATP-Binding Cassette Transporter of Clinical Significance: Sideroblastic Anemia. John O. Ogunbileje, et al. J Pers Med. 2024 Jun;14(6). PMC11204910, F1
Possible Homo sapiens genes, matched automatically to the figure's text: ALAD, NDUFB11, ALAS2, GLRX5, SLC25A37, FES, HSPA9, HSCB, ABCB7

Caption: Heme biosynthetic pathway in erythroid cells and the role of ATP-binding cassette transporter B7 (ABCB7 gene): The first enzyme of heme synthesis is 5-aminolevulinate synthase (ALAS2), which is the rate-limiting enzyme. In the presence of pyridoxal phosphate, it condenses glycine and succinyl-coenzyme to form ALA. Mutations in the erythroid-specific ALAS2 gene cause X-linked sideroblastic anemia (XLSA) by impairing the synthesis of delta-aminolevulinic acid (ALA). ALA is transported out of the mitochondria into the cytosol to continue the heme synthesis. Ultimately, heme synthesis involves the incorporation of ferrous iron into protoporphyrinogen. However, hereditary sideroblastic anemia can affect genes that encode proteins involved in the synthesis, trafficking, or incorporation of iron–sulfur clusters, such as ALAS2, HSPA9, SLC25A38, GLRX5, or ABCB7. In particular, ABCB7 is crucial for hematopoiesis and is located at Xp13.3. The ABCB7 gene encodes a mitochondrial transporter of the Fe–S cluster. These clusters are initially synthesized as Fe-S intermediates within the mitochondria and subsequently transported to the cytoplasm for maturation15 by the mitochondrial transporter ABCB7. ABCB7 mutations cause a rare recessive X-linked sideroblastic anemia with ataxia (XLSA/A) disorder
